Organism: Homo sapiens
Source: CORUM
Cell line: HeLa cells
Purification: coimmunoprecipitation; far western blotting
Reference: PMID 25781180

Subunits (2):
- APOO (apolipoprotein O): MICOS complex subunit MIC26
- IMMT (inner membrane mitochondrial protein): MICOS complex subunit MIC60

Complex: MICOS subcomplex (APOO, IMMT), mitochondrial
Mitochondrial inner membrane folds into cristae, which significantly increase its surface and are important for mitochondrial function. The stability of cristae depends on the mitochondrial contact site (MICOS) complex. In human mitochondria, the inner membrane MICOS complex interacts with the outer membrane sorting and assembly machinery (SAM) complex, to form the mitochondrial intermembrane space bridging complex (MIB). The most important subunits of the mitochondrial intermembrane space bridging complex (MIB) complex in human mitochondria are MIC60/Mitofilin, MIC19/CHCHD3 and an outer membrane component Sam50. ApoO/MIC23 is a subunit of the mitochondrial contact site (MICOS) and MIB complexes. ApoO/MIC23 is detected in the MIB complex after radiolabelled import into mitochondria and coimmunoprecipitates with MIC60/IMMT.
Synonyms: MICOS subcomplex (MIC23, MIC60), mitochondrial; MIB subcomplex, mitochondrial
Functions: cristae formation; MICOS complex
